Insulin
Rattus norvegicus, Comparative Toxicogenomics Database, MeSH D007328

Interactions in context:
- Insulin promotes the reaction [Ozone inhibits the reaction [Streptozocin results in increased expression of CASP1 mRNA]] (PMID 26614261)
- Insulin promotes the reaction [Ozone inhibits the reaction [Streptozocin results in increased expression of CASP3 mRNA]] (PMID 26614261)
- Insulin promotes the reaction [Ozone inhibits the reaction [Streptozocin results in increased expression of CASP9 mRNA]] (PMID 26614261)
- Insulin promotes the reaction [Ozone inhibits the reaction [Streptozocin results in increased expression of HIF1A mRNA]] (PMID 26614261)
- [[Paraquat results in increased phosphorylation of MAPK8 protein] which results in decreased abundance of Insulin] which results in increased abundance of Glucose (PMID 36394833)
- Insulin promotes the reaction [Ozone inhibits the reaction [Streptozocin results in increased expression of TNF mRNA]] (PMID 26614261)

Effects on cell and tissue processes:
- [Ozone co-treated with Insulin] inhibits the reaction [Streptozocin results in increased apoptotic process], in Kidney (PMID 26614261)
- [bisphenol A affects insulin metabolic process] which results in increased abundance of Insulin, in Serum (PMID 33315269)
- Nigella sativa oil inhibits the reaction [[bisphenol A affects insulin metabolic process] which results in increased abundance of Insulin], in Serum (PMID 33315269)
- [Ozone affects insulin metabolic process] which results in decreased abundance of Insulin, in Serum (PMID 35737395)
- [Propylthiouracil affects insulin metabolic process] which results in decreased abundance of Insulin, in Serum (PMID 34234489)
- thymoquinone inhibits the reaction [[bisphenol A affects insulin metabolic process] which results in increased abundance of Insulin], in Serum (PMID 33315269)
- thymoquinone inhibits the reaction [[Propylthiouracil affects insulin metabolic process] which results in decreased abundance of Insulin], in Serum (PMID 34234489)
- Ozone inhibits the reaction [[Glucose results in increased positive regulation of insulin secretion involved in cellular response to glucose stimulus] which results in increased abundance of Insulin], in Serum (PMID 35737395)
- [Insulin co-treated with Glucose co-treated with ClinOleic] inhibits the reaction [Bupivacaine affects regulation of heart rate], in Heart (PMID 28565972)
- [Insulin co-treated with Glucose co-treated with ClinOleic] inhibits the reaction [Bupivacaine affects regulation of systemic arterial blood pressure], in Heart (PMID 28565972)
